MNXR183911: N-formylmethionyl-peptidase

Reaction: H(+) + N-Terminal amino acid + N(alpha)-formyl-L-methionine = Charged-fMET-tRNAs + H2O
Mass and charge balanced.
Compounds:
- H(+) (MNXM1; mnx:PROTON), H, charge 1, SMILES [H+]
- N-Terminal amino acid (MNXM729030; keggC:C01076), C2H3NO*2, charge 0, SMILES [*]C(=O)[C@H]([*])N
- N(alpha)-formyl-L-methionine (MNXM734252; chebi:57809), C6H10NO3S, charge -1, SMILES CSCC[C@H](NC=O)C(=O)[O-]
- Charged-fMET-tRNAs (MNXM729186; seedM:cpd26710), C8H12N2O3S*2, charge 0, SMILES [*]C(=O)[C@H]([*])NC(=O)[C@H](CCSC)NC=O
- H2O (WATER; mnx:WATER), H2O, charge 0, SMILES [H]O[H]
EC numbers: 3.4.19.7 (N-formylmethionyl-peptidase)

The same reaction in each source database:
- ModelSEED rxn41202: H2O + Charged-fMET-tRNAs = N-Formyl-L-methionine + N-Terminal amino acid
